Organism: Homo sapiens
Source: CORUM
Cell line: epithelium, nervous tissue
Purification: affinity chromatography technology; coimmunoprecipitation
Reference: PMID 11970960

Subunits (4):
- ITGAV (integrin subunit alpha V): Integrin alpha-V
- ITGB8 (integrin subunit beta 8): Integrin beta-8
- MMP14 (matrix metallopeptidase 14): Matrix metalloproteinase-14
- TGFB1 (transforming growth factor beta 1): Transforming growth factor beta-1 proprotein

Complex: ITGAV-ITGB8-MMP14-TGFB1 complex
SLC binds to alphav-beta8, an integrin expressed by normal epithelial and neuronal cells in vivo. This binding results in the membrane type 1 (MT1)-MMP-dependent release of active TGF-beta, which leads to autocrine and paracrine effects on cell growth and matrix production.
Functions: cell growth; regulation of transforming growth factor beta1 production
